Enzyme: EGLN2
Organism: Homo sapiens
Modification: hydroxylation
Protein name: Prolyl hydroxylase EGLN2

Substrates and sites (the sources may list a subunit or partner of the modifying enzyme):
1. ADSL: Pro24 [SIGNOR; PMID 31729379]